Reaction: H2O + N-Oleoyl-D-sphingosine <-> Oleate + Sphingosine (SABIO-RK)

Homo sapiens: ceramidase (EC 3.5.1.23), ACER2 (Q5QJU3). Source: Substrate specificity, membrane topology, and activity regulation of human alkaline ceramidase 2 (ACER2) (PMID 20089856).
  H2O + N-Oleoyl-D-sphingosine => Oleate + Sphingosine; activated by Ca2+; rate law Michaelis-Menten; recombinant; pH 9, 37 °C; Vmax 5.903e-10 ± 8.5e-11 mol s^-1 g^-1, Vmax/Km(N-Oleoyl-D-sphingosine) 7.667e-06 ± 1.167e-06 l g^-1 s^-1, concentration(Ca2+) 0.001 M, Km(N-Oleoyl-D-sphingosine) 7.731e-05 ± 8.43e-06 M, concentration(N-Oleoyl-D-sphingosine) 2.5e-05 to 0.0005 M